Ifitm6: innate immunity interactions
Curated in InnateDB. Organism: Mus musculus.

Irf8 interacts with Ifitm6 (physical association; Ifitm6 dna). chromatin immunoprecipitation array, macrophage, ascites, PMID 21731497